Pathway figure: Simplified relationship between ROS-induced redox signaling and mitochondrial dynamics
Paper: Reactive Oxygen Species and Mitochondrial Dynamics: The Yin and Yang of Mitochondrial Dysfunction and Cancer Progression. Jan Ježek, et al. Antioxidants (Basel). 2018 Jan;7(1):13. PMC5789323, F2
Text mining of the figure suggests these Homo sapiens genes: KEAP1, HIF1A, DNM2, OPA1

Caption: Simplified relationship between ROS-induced redox signaling and mitochondrial dynamics. ROS stimuli are recognized by redox sensors (top), which transduce the signal to their respective effector kinases (center). Phosphorylation by these kinases can either inhibit mitochondrial fusion (red) or stimulate fission (green) proteins that results in the shift of the overall balance from elongated to fragmented morphology (bottom). As indicated, Ras/ERK MAPK signaling involves multiple kinases. Redox sensor for mammalian cyclin C pathway has not yet been determined.
